MNXR105509: Amino Acid-Polyamine-Organocation (APC)

Reaction: glycine (MNXM29) [side 1] + L-tyrosine (MNXM76) [side 2] = glycine (MNXM29) [side 2] + L-tyrosine (MNXM76) [side 1]
Mass and charge balanced. Transport between compartments.
Compounds:
- glycine (MNXM29; chebi:57305), C2H5NO2, charge 0, SMILES [NH3+]CC(=O)[O-]
- L-tyrosine (MNXM76; chebi:58315), C9H11NO3, charge 0, SMILES [NH3+][C@@H](CC1=CC=C(O)C=C1)C(=O)[O-]
EC numbers: 2.A.3.8.1

The same reaction in each source database:
- BiGG r1549 (Amino Acid-Polyamine-Organocation (APC)): Glycine [cytosol] + L-Tyrosine [extracellular] = L-Tyrosine [cytosol] + Glycine [extracellular]
- VMH r1549: Glycine [extracellular] + L-tyrosine [cytosol] => Glycine [cytosol] + L-tyrosine [extracellular]
